METRNL
Organism: Homo sapiens
Identifier: Q641Q3
Protein name: Meteorin-like protein

Regulation collected from pathway and interaction resources:
1. AR (Androgen receptor) regulates transcription of METRNL [HTRIdb; PMID 20610535]

Intercellular roles and location: ecm, extracellular, ligand, secreted